Pathway figure: Transposon mutagenesis identifies candidate genes that cooperate with loss of Transforming Growth Factor-beta signaling in mouse intestinal neoplasms
Paper: Transposon mutagenesis identifies candidate genes that cooperate with loss of Transforming Growth Factor-beta signaling in mouse intestinal neoplasms. Shelli M. Morris, et al. Int J Cancer. ;140(4):853-863. PMC5316486, Figure 3
Possible Homo sapiens genes, matched automatically to the figure's text: ACVR2A, ACVR1B, BMPR2, BMPR1A, DLG1, CD44, CSNK1D, LATS1, YWHAB, YWHAE, SMAD7, SMAD2, SMAD3, YWHAQ, YWHAZ, SMAD4, PDPK1, CUL1, YAP1, SKI, EP300, CREBBP, CDH1, ITGA6, LRP5, LRP6, ITGB1, GRB2, PIK3C2B, PIK3R1, AXIN2, RRAS2, RAC1, NEDD9, PTEN, GSK3B, APC, RAF1, PPP2R1A, ILKAP, PAK2, CSNK1A1, TCF3, TCF7

Caption: The percentages of tumors with transposon insertions in genes for various signaling pathways identified by TAPDANCE analysis are indicated. (A) TGF-β signaling pathway, (B) Hippo signaling pathway, (C) Wnt signaling pathway, and (D) Integrin/MAPK signaling pathways. Yellow boxes (left) indicate SB-Twt/wt tumors and green boxes (right) indicate SB-TT tumors. Empty boxes indicate that < 6% of tumors contained an insertion in that particular gene, the cut-off chosen for our analysis.
